Pathway figure: Schematic representing of RhoE-mediated negative regulation of inflammation
Paper: RhoE fine-tunes inflammatory response in myocardial infarction. Yuan Dai, et al. Circulation. ;139(9):1185-1198. PMC6532428, Figure 8
Automatic matches of the figure's words to Homo sapiens gene names (unchecked): NFKBIA, HMBS, RND3

Caption: NF-κB is the pivot transcriptional regulator of inflammatory responses. Classical NF-κB pathway is primarily activated by IκB kinase (IKK)-mediated phosphorylation and degradation of IκBα. Activated p65/p50 complex is then translocated into nucleus to promote expression of target genes. RhoE functions as a novel NF-κB suppressor. RhoE physically binds to p65 and p50 individually in cytosol to inhibit their nuclear translocation. RhoE-p65 and RhoE-p50 interactions also impede formation of the p65/p50 heterodimer. Under RhoE deficiency condition, the inhibitory role of RhoE on NF-κB is diminished, which promotes the heterodimerization of p65 and p50, and the nuclear translocation of the p65/p50 complex, resulting in overactivated NF-κB and excessive inflammation.
